RHEA:64116: N-(5Z,8Z,11Z,14Z-eicosatetraenoyl)-L-serine + H2O = (5Z,8Z,11Z,14Z)-eicosatetraenoate + L-serine

Left side:
- N-(5Z,8Z,11Z,14Z-eicosatetraenoyl)-L-serine [N-arachidonoyl-L-serine(1−)]: CHEBI:149697; formula C23H36NO4, charge -1; SMILES CCCCC/C=C\C/C=C\C/C=C\C/C=C\CCCC(=O)N[C@@H](CO)C(=O)[O-]
- H2O [water]: CHEBI:15377; formula H2O, charge 0; SMILES O
Right side:
- (5Z,8Z,11Z,14Z)-eicosatetraenoate [arachidonate]: CHEBI:32395; formula C20H31O2, charge -1; SMILES CCCCC/C=C\C/C=C\C/C=C\C/C=C\CCCC(=O)[O-]
- L-serine [L-serine zwitterion]: CHEBI:33384; formula C3H7NO3, charge 0; SMILES [NH3+][C@@H](CO)C(=O)[O-]
Reaction SMILES (left to right): CCCCC/C=C\C/C=C\C/C=C\C/C=C\CCCC(=O)N[C@@H](CO)C(=O)[O-].[H]O[H]>>CCCCC/C=C\C/C=C\C/C=C\C/C=C\CCCC(=O)[O-].[NH3+][C@@H](CO)C(=O)[O-]
Status: approved, chemically balanced.
Gene Ontology function: GO:0004046 aminoacylase activity
Specific form of: an N-(fatty acyl)-L-serine + H2O = L-serine + a fatty acid (RHEA:64120)

Enzymes curated in Swiss-Prot (12 proteins, 9 organisms):
- Mus musculus (Mouse): Faah, Fatty-acid amide hydrolase 1 (O08914; physiological direction left-to-right; experimental; PMID:32271712); Pm20d1, N-fatty-acyl-amino acid synthase/hydrolase PM20D1 (Q8C165; physiological direction left-to-right and right-to-left; experimental; PMID:32271712)
- Bos taurus (Bovine): PM20D1, N-fatty-acyl-amino acid synthase/hydrolase PM20D1 (Q2T9M7; physiological direction left-to-right and right-to-left; by similarity)
- Caenorhabditis elegans: faah-1, Fatty acid amide hydrolase 1 (Q17449; physiological direction left-to-right; by similarity)
- Danio rerio (Zebrafish) (Brachydanio rerio): pm20d1.2, N-fatty-acyl-amino acid synthase/hydrolase PM20D1.2 (Q08BB2; physiological direction left-to-right and right-to-left; by similarity); pm20d1.1, N-fatty-acyl-amino acid synthase/hydrolase PM20D1.1 (Q32LT9; physiological direction left-to-right and right-to-left; by similarity)
- Gallus gallus (Chicken): PM20D1, N-fatty-acyl-amino acid synthase/hydrolase PM20D1 (Q5ZL18; physiological direction left-to-right and right-to-left; by similarity)
- Homo sapiens (Human): FAAH, Fatty-acid amide hydrolase 1 (O00519; physiological direction left-to-right; by similarity); PM20D1, N-fatty-acyl-amino acid synthase/hydrolase PM20D1 (Q6GTS8; physiological direction left-to-right and right-to-left; by similarity)
- Rattus norvegicus (Rat): Faah, Fatty-acid amide hydrolase 1 (P97612; physiological direction left-to-right; by similarity)
- Sus scrofa (Pig): FAAH, Fatty-acid amide hydrolase 1 (Q9TUI8; physiological direction left-to-right; by similarity)
- Xenopus tropicalis (Western clawed frog) (Silurana tropicalis): pm20d1, N-fatty-acyl-amino acid synthase/hydrolase PM20D1 (Q08BT9; physiological direction left-to-right and right-to-left; by similarity)

Literature: PMID:32271712
